# Jahgtovirus recombination endonuclease
KEGG ortholog K27484
